A KEGG ortholog group

[Functional classification]
- KEGG Orthology (KO) > Brite Hierarchies > Protein families: signaling and cellular processes > Exosome
- Exosome > Exosomal proteins > Exosomal proteins of haemopoietic cells  (B-cell, T-cell, DC-cell, reticulocyte, and mast cell)

The ortholog described above: transmembrane 9 superfamily member 3
KEGG ortholog K17087
Symbol: TM9SF3

[Genes in model organisms]
- Homo sapiens (human): TM9SF3
- Mus musculus (house mouse): Tm9sf3
- Drosophila melanogaster (fruit fly): TM9SF3
- Caenorhabditis elegans (nematode): Y41D4A.4
- Arabidopsis thaliana (thale cress): TMN1, AT1G14670, AT2G01970
- Rattus norvegicus (rat): Tm9sf3
- Danio rerio (zebrafish): tm9sf3
- Oryza sativa japonica (Japanese rice): 4329636, 4332186, 4347974, 4349939, 4351648, 9272473

[References]
- Le Coadic M et al. Phg1/TM9 proteins control intracellular killing of bacteria by determining cellular levels of the Kil1 sulfotransferase in Dictyostelium. PLoS One 8:e53259 (2013) doi:10.1371/journal.pone.0053259
- Benghezal M et al. Synergistic control of cellular adhesion by transmembrane 9 proteins. Mol Biol Cell 14:2890-9 (2003) doi:10.1091/mbc.E02-11-0724
